Fenretinide (part 1 of 2)
Homo sapiens, Comparative Toxicogenomics Database, MeSH D017313

Fenretinide results in increased expression of mRNA:
- ACADVL, AGXT, AKR1C1, ALDOC, ATF4, CLDN3, CLDN4, CRYAB, ELF3, HSPB8, KLRC2, LCN2, MAP1LC3B, MDK, NUCB2, PGD, PIR, PPIF, RGS5, SLC3A2, TPD52L1, TRAK2, WARS1 (PMID 16671099)
- ATF3, BHLHE40, BMP2, CCL20, CXCL2, CXCL3, DDIT3, DDIT4, DEPP1, DHRS3, GDF15, GPRC5A, HERPUD1, IRF1, KLF7, NEAT1, NRIP1, PTGS2, SELE, SEMA3C, SLC7A5, ST3GAL1, TRIM33 (PMID 15958647)
- BCL2L14, EGFR, GADD45A, MAPT, NR2C2, PRRX1, RBAK, RBBP4, RXRA, RXRB, SLC25A14, TNFSF13B, TP53BP1, UBE2C, UBE3A (PMID 16570282)
- DNAJC10, PDIA3 (PMID 17353921)
- GCLC, RARB (PMID 21319187)
- PMAIP1, TP53 (PMID 17216584)
- RARA, RXRG (PMID 15735044)
- BBC3 (PMID 16091745)
- CYP26A1 (PMID 15291358)
- GPX2 (PMID 15623509)
- HMOX1 (PMID 16972258)
- MGMT (PMID 16950796)
- NR4A1 (PMID 19912993)
- PPP1R15A (PMID 20022965)
- TNFRSF10B (PMID 17273769)

Fenretinide results in decreased expression of mRNA:
- APOC4, CD58, CDK1, CRIP2, DUT, FKBP4, GNG11, H2AZ1, HMGN2, IGFBP5, KCTD3, NUCKS1, PCNA, PTTG1, RAD21, SERPINB2, SRP19, SSBP4, TUBB, UBE2C (PMID 16671099)
- BARD1, BRCA2, CDK5R1, FAF1, IL4R, LDHA, LILRB2, MDM2, MED16, RXRG (PMID 16570282)
- CD34, HSPA2, LDLR, PPP1R3C, TFF3 (PMID 15958647)
- BCL2, MYC, TP53 (PMID 7811993)

Fenretinide results in increased expression of protein:
- ELF3, ERCC1, GRB2, JAK1, JUN, MGMT, NCF2, RBL2 (PMID 15059897)
- CALR, CANX, HSPA5, PDIA3 (PMID 17353921)
- G6PD, GPX1, NFE2L2, SOD1 (PMID 25246272)
- BAK1, DDIT3 (PMID 17273769)
- CDKN1A, TP53 (PMID 16540676)
- CDKN2A, RB1 (PMID 16570282)
- KRT18, KRT8 (PMID 17387344)
- BAX (PMID 17159502)
- BBC3 (PMID 16091745)
- CDKN1B (PMID 16270382)
- GDF15 (PMID 15958647)
- HMOX1 (PMID 16972258)
- LCN2 (PMID 16671099)
- NR4A1 (PMID 21319187)
- PMAIP1 (PMID 17216584)
- RARB (PMID 15375546)
- TNFRSF10B (PMID 15735044)
- TUBB3 (PMID 17110918)

Fenretinide affects the expression of mRNA:
- IARS2, IDH1, MCM3AP, MIPEP, MTCH1, MTHFD2, NDUFA1, NDUFA10, NDUFA5, NDUFA8, NDUFA9, NDUFAB1, NDUFB2, NDUFB3, NDUFB6, NDUFB7, NQO1, PARP1, TFAM, TIMM23, TOMM40, UQCRH (PMID 16570282)
- ATF4, NUPR1 (PMID 20022965)

Fenretinide results in decreased expression of protein:
- BCL2A1, BIRC2, CFLAR, TRAF1 (PMID 16230421)
- RARA, RARG, RXRA (PMID 15375546)
- BCL2, BCL2L1 (PMID 16187019)
- CASP3, XIAP (PMID 17159502)
- CCNA2 (PMID 16540676)
- CCND1 (PMID 17387344)
- MYC (PMID 20022965)
- PAX6 (PMID 17110918)
- XRCC1 (PMID 16124896)

Fenretinide results in increased phosphorylation of protein:
- MAP2K3, MAP2K4, MAP2K6, MAPK1, MAPK14, MAPK3, MAPK8 (PMID 16407847)
- GSK3B, RPS6KA2 (PMID 25246272)
- EIF2A (PMID 17353921)
- EIF2S1 (PMID 20022965)

Fenretinide results in increased activity of protein:
- MAPK14, MAPK8 (PMID 16407847)
- CASP2 (PMID 16972258)
- CASP3 (PMID 16124896)
- CASP7 (PMID 16675469)
- HSF1 (PMID 34170685)
- PPARG (PMID 16274795)

Fenretinide results in decreased activity of protein:
- ANPEP, MMP2 (PMID 15958647)
- IGF1 (PMID 15735044)

Fenretinide affects the localization of protein:
- BAG1, YWHAQ (PMID 17110918)
- NR4A1 (PMID 21319187)

Fenretinide affects the expression of:
- ARL6IP5, TP53 (PMID 16720286)

Fenretinide affects the expression of protein:
- ATF3, ATF4 (PMID 20022965)

Fenretinide results in increased cleavage of protein:
- CASP3 (PMID 21319187)
- PARP1 (PMID 15735044)

Fenretinide results in increased secretion of protein:
- BMP2 (PMID 15958647)

Fenretinide results in increased expression of protein modified form:
- CASP3 (PMID 19912993)

Fenretinide results in decreased cleavage of protein:
- PARP1 (PMID 17159502)

Fenretinide binds to protein:
- RBP4 (PMID 21591606)

Fenretinide results in increased expression of:
- VDR (PMID 17024972)

Fenretinide results in decreased expression of:
- VIM (PMID 17024972)

Fenretinide results in increased splicing of mRNA:
- XBP1 (PMID 17353921)

Interactions in context:
- Fenretinide inhibits the reaction [IGF1 protein results in increased phosphorylation of AKT1 protein] (PMID 25246272)
- Fenretinide inhibits the reaction [TNF protein results in increased phosphorylation of and results in increased activity of AKT1 protein] (PMID 16230421)
- ATF3 mutant form promotes the reaction [Fenretinide results in increased expression of PMAIP1 mRNA] (PMID 20022965)
- ATF3 mutant form promotes the reaction [Fenretinide results in increased expression of PMAIP1 protein] (PMID 20022965)
- ATF3 results in decreased susceptibility to Fenretinide (PMID 20022965)
- ATF4 mutant form inhibits the reaction [Fenretinide results in increased expression of PMAIP1 mRNA] (PMID 20022965)
- ATF4 mutant form inhibits the reaction [Fenretinide results in increased expression of PMAIP1 protein] (PMID 20022965)
- ATF4 results in decreased susceptibility to Fenretinide (PMID 20022965)
- Dactinomycin inhibits the reaction [Fenretinide results in increased expression of ATF4 mRNA] (PMID 20022965)
- Dactinomycin inhibits the reaction [Fenretinide results in increased expression of ATF4 protein] (PMID 20022965)
- Fenretinide promotes the reaction [ATF4 protein binds to PMAIP1 promoter] (PMID 20022965)
- NUPR1 mutant form promotes the reaction [Fenretinide affects the expression of ATF4 mRNA] (PMID 20022965)
- Fenretinide results in increased expression of and affects the localization of BAX protein (PMID 16675469)
- BBC3 protein results in increased susceptibility to Fenretinide (PMID 16091745)
- BCL2 protein affects the susceptibility to Fenretinide (PMID 7811993)
- [Fenretinide co-treated with Carmustine] results in decreased expression of BCL2 protein (PMID 16187019)
- Fenretinide inhibits the reaction [TNF protein results in increased expression of BCL2 protein] (PMID 16230421)
- Fenretinide inhibits the reaction [TNF protein results in increased expression of BCL2A1 protein] (PMID 16230421)
- [Fenretinide co-treated with Carmustine] results in decreased expression of BCL2L1 protein (PMID 16187019)
- [Fenretinide co-treated with TNFSF10 protein] results in increased cleavage of BID protein (PMID 17273769)
- Fenretinide inhibits the reaction [TNF protein results in increased expression of BIRC2 protein] (PMID 16230421)
- [Fenretinide co-treated with TNFSF10 protein] results in increased activity of CASP10 protein (PMID 17273769)
- 4-((4-(4-ethylphenyl)-2,2-dimethyl-(2H)-thiochromen-6-yl)ethynyl)benzoic acid inhibits the reaction [Fenretinide results in increased activity of CASP2 protein] (PMID 16972258)
- AGN 193109 inhibits the reaction [Fenretinide results in increased activity of CASP2 protein] (PMID 16972258)
- 4-((4-(4-ethylphenyl)-2,2-dimethyl-(2H)-thiochromen-6-yl)ethynyl)benzoic acid inhibits the reaction [Fenretinide results in increased activity of CASP3 protein] (PMID 16972258)
- AGN 193109 inhibits the reaction [Fenretinide results in increased activity of CASP3 protein] (PMID 16972258)
- Ascorbic Acid inhibits the reaction [Fenretinide results in increased activity of CASP3 protein] (PMID 16124896, 16407847)
- Butylated Hydroxyanisole inhibits the reaction [Fenretinide results in increased activity of CASP3 protein] (PMID 16407847)
- [Fenretinide co-treated with TNFSF10 protein] results in increased activity of CASP3 protein (PMID 17273769)
- [Fenretinide results in increased abundance of Reactive Oxygen Species] which results in increased activity of CASP3 protein (PMID 16124896)
- NR4A1 protein affects the reaction [Fenretinide results in increased expression of CASP3 protein modified form] (PMID 19912993)
- NR4A1 protein promotes the reaction [Fenretinide results in increased cleavage of CASP3 protein] (PMID 21319187)
- [Fenretinide co-treated with TNFSF10 protein] results in increased activity of CASP8 protein (PMID 17273769)
- 2-(2-amino-3-methoxyphenyl)-4H-1-benzopyran-4-one inhibits the reaction [Fenretinide results in increased cleavage of CASP9 protein] (PMID 16407847)
- 2-(4-nitrophenyl)-4-(4-fluorophenyl)-5-(4-pyridinyl)-1H-imidazole inhibits the reaction [Fenretinide results in increased cleavage of CASP9 protein] (PMID 16407847)
- [Fenretinide co-treated with TNFSF10 protein] results in increased activity of CASP9 protein (PMID 17273769)
- Fenretinide inhibits the reaction [TNF protein results in increased expression of CCND1 protein] (PMID 16230421)
- Fenretinide inhibits the reaction [TNF protein results in increased expression of CFLAR protein] (PMID 16230421)
- Fenretinide inhibits the reaction [CLN9 gene mutant form results in decreased abundance of dihydroceramide] (PMID 16303764)
- Fenretinide promotes the reaction [[RXRA protein binds to NR1I2 protein] which results in increased expression of CYP3A4 mRNA] (PMID 16632523)
- 4-((4-(4-ethylphenyl)-2,2-dimethyl-(2H)-thiochromen-6-yl)ethynyl)benzoic acid inhibits the reaction [Fenretinide results in increased expression of DDIT3 protein] (PMID 16972258)
- AGN 193109 inhibits the reaction [Fenretinide results in increased expression of DDIT3 protein] (PMID 16972258)
- Fenretinide promotes the reaction [DDIT3 protein results in increased expression of TNFRSF10B mRNA] (PMID 17273769)
- pyrrolidine dithiocarbamic acid inhibits the reaction [Fenretinide results in increased expression of DDIT3 protein] (PMID 16972258)
- Ascorbic Acid inhibits the reaction [Fenretinide results in increased expression of DNAJC10 mRNA] (PMID 17353921)
- EIF2AK3 mutant form inhibits the reaction [Fenretinide results in increased phosphorylation of EIF2S1 protein] (PMID 20022965)
- EIF2AK3 results in decreased susceptibility to Fenretinide (PMID 20022965)
- 2-(2-amino-3-methoxyphenyl)-4H-1-benzopyran-4-one inhibits the reaction [Fenretinide results in increased phosphorylation of ELK1 protein] (PMID 16407847)
- GAL3ST1 protein results in decreased susceptibility to Fenretinide (PMID 16270382)
- [Fenretinide co-treated with scriptaid] results in increased expression of GCLC mRNA (PMID 21319187)
- [Fenretinide co-treated with trichostatin A] results in increased expression of GCLC mRNA (PMID 21319187)
- 6-Aminonicotinamide inhibits the reaction [Fenretinide results in increased phosphorylation of GSK3B protein] (PMID 25246272)
- Acetylcysteine inhibits the reaction [Fenretinide results in increased phosphorylation of GSK3B protein] (PMID 25246272)
- BI D1870 inhibits the reaction [Fenretinide results in increased phosphorylation of GSK3B protein] (PMID 25246272)
- Deferoxamine inhibits the reaction [Fenretinide results in increased phosphorylation of GSK3B protein] (PMID 25246272)
- Deoxyglucose inhibits the reaction [Fenretinide results in increased phosphorylation of GSK3B protein] (PMID 25246272)
- GSK3B protein mutant form inhibits the reaction [Fenretinide results in increased expression of HMOX1 protein] (PMID 25246272)
- GSK3B protein mutant form inhibits the reaction [Fenretinide results in increased phosphorylation of GSK3B protein] (PMID 25246272)
- S-ethyl glutathione inhibits the reaction [Fenretinide results in increased phosphorylation of GSK3B protein] (PMID 25246272)
- U 0126 inhibits the reaction [Fenretinide results in increased phosphorylation of GSK3B protein] (PMID 25246272)
- 4-((4-(4-ethylphenyl)-2,2-dimethyl-(2H)-thiochromen-6-yl)ethynyl)benzoic acid inhibits the reaction [Fenretinide results in increased expression of HMOX1 mRNA] (PMID 16972258)
- 4-((4-(4-ethylphenyl)-2,2-dimethyl-(2H)-thiochromen-6-yl)ethynyl)benzoic acid inhibits the reaction [Fenretinide results in increased expression of HMOX1 protein] (PMID 16972258)
- Acetylcysteine inhibits the reaction [Fenretinide results in increased expression of HMOX1 protein] (PMID 25246272)
- AGN 193109 inhibits the reaction [Fenretinide results in increased expression of HMOX1 mRNA] (PMID 16972258)
- AGN 193109 inhibits the reaction [Fenretinide results in increased expression of HMOX1 protein] (PMID 16972258)
- BI D1870 inhibits the reaction [Fenretinide results in increased expression of HMOX1 protein] (PMID 25246272)
- Deferoxamine inhibits the reaction [Fenretinide results in increased expression of HMOX1 protein] (PMID 25246272)
- Deoxyglucose inhibits the reaction [Fenretinide results in increased expression of HMOX1 protein] (PMID 25246272)
- pyrrolidine dithiocarbamic acid promotes the reaction [Fenretinide results in increased expression of HMOX1 mRNA] (PMID 16972258)
- pyrrolidine dithiocarbamic acid promotes the reaction [Fenretinide results in increased expression of HMOX1 protein] (PMID 16972258)
- scriptaid promotes the reaction [Fenretinide results in increased expression of HMOX1 mRNA] (PMID 21319187)
- S-ethyl glutathione inhibits the reaction [Fenretinide results in increased expression of HMOX1 protein] (PMID 25246272)
- trichostatin A promotes the reaction [Fenretinide results in increased expression of HMOX1 mRNA] (PMID 21319187)
- U 0126 inhibits the reaction [Fenretinide results in increased expression of HMOX1 protein] (PMID 25246272)
- Ascorbic Acid inhibits the reaction [Fenretinide results in increased expression of HSPA5 protein] (PMID 17353921)
- HSPA5 results in decreased susceptibility to Fenretinide (PMID 20546536)
- 2-(4-nitrophenyl)-4-(4-fluorophenyl)-5-(4-pyridinyl)-1H-imidazole inhibits the reaction [Fenretinide results in increased phosphorylation of HSPB1 protein] (PMID 16407847)
- [IL24 protein co-treated with Fenretinide] results in increased phosphorylation of MAPK1 protein (PMID 15580305)
- [IL24 protein co-treated with Fenretinide] results in increased phosphorylation of MAPK3 protein (PMID 15580305)
- [IL24 protein co-treated with Fenretinide] results in increased phosphorylation of MAPK7 protein (PMID 15580305)
- [IL24 protein co-treated with Fenretinide] results in increased phosphorylation of MAPK8 protein (PMID 15580305)
- [IL24 protein co-treated with Fenretinide] results in increased phosphorylation of MAPK9 protein (PMID 15580305)
- MAPK8 protein promotes the reaction [Fenretinide results in increased phosphorylation of JUN protein] (PMID 16407847)
- pyrazolanthrone inhibits the reaction [Fenretinide results in increased phosphorylation of JUN protein] (PMID 16407847)
- Ascorbic Acid inhibits the reaction [Fenretinide results in increased phosphorylation of MAP2K3 protein] (PMID 16407847)
- Butylated Hydroxyanisole inhibits the reaction [Fenretinide results in increased phosphorylation of MAP2K4 protein] (PMID 16407847)
- Ascorbic Acid inhibits the reaction [Fenretinide results in increased phosphorylation of MAP2K6 protein] (PMID 16407847)
- 2-(2-amino-3-methoxyphenyl)-4H-1-benzopyran-4-one inhibits the reaction [Fenretinide results in increased phosphorylation of MAPK1 protein] (PMID 16407847)
- Acetylcysteine inhibits the reaction [Fenretinide results in increased phosphorylation of MAPK1 protein] (PMID 25246272)
- BI D1870 inhibits the reaction [Fenretinide results in increased phosphorylation of MAPK1 protein] (PMID 25246272)
- bisindolylmaleimide I inhibits the reaction [Fenretinide results in increased phosphorylation of MAPK1 protein] (PMID 16407847)
- Butylated Hydroxyanisole inhibits the reaction [Fenretinide results in increased phosphorylation of MAPK1 protein] (PMID 16407847)
- U 0126 inhibits the reaction [Fenretinide results in increased phosphorylation of MAPK1 protein] (PMID 25246272)
- Ascorbic Acid inhibits the reaction [Fenretinide results in increased phosphorylation of MAPK14 protein] (PMID 16407847)
- bisindolylmaleimide I inhibits the reaction [Fenretinide results in increased phosphorylation of MAPK14 protein] (PMID 16407847)
- 2-(2-amino-3-methoxyphenyl)-4H-1-benzopyran-4-one inhibits the reaction [Fenretinide results in increased phosphorylation of MAPK3 protein] (PMID 16407847)
- Acetylcysteine inhibits the reaction [Fenretinide results in increased phosphorylation of MAPK3 protein] (PMID 25246272)
- BI D1870 inhibits the reaction [Fenretinide results in increased phosphorylation of MAPK3 protein] (PMID 25246272)
- bisindolylmaleimide I inhibits the reaction [Fenretinide results in increased phosphorylation of MAPK3 protein] (PMID 16407847)
- Butylated Hydroxyanisole inhibits the reaction [Fenretinide results in increased phosphorylation of MAPK3 protein] (PMID 16407847)
- U 0126 inhibits the reaction [Fenretinide results in increased phosphorylation of MAPK3 protein] (PMID 25246272)
- Butylated Hydroxyanisole inhibits the reaction [Fenretinide results in increased phosphorylation of MAPK8 protein] (PMID 16407847)
- MAPK8 protein promotes the reaction [Fenretinide results in increased cleavage of PARP1 protein] (PMID 16407847)
- Fenretinide results in increased expression of and results in increased activity of MGMT protein (PMID 16950796)
- Cholecalciferol promotes the reaction [Fenretinide results in decreased activity of MMP2 protein] (PMID 17024972)
- Fenretinide inhibits the reaction [TNF protein results in increased expression of MMP9 protein] (PMID 16230421)
- Fenretinide inhibits the reaction [TNF protein results in increased expression of MYC protein] (PMID 16230421)
- Bortezomib promotes the reaction [Fenretinide inhibits the reaction [TNF protein results in increased activity of NFKB1 protein]] (PMID 16230421)
- Fenretinide inhibits the reaction [Hydrogen Peroxide results in increased activity of NFKB1 protein] (PMID 16230421)
